UBC13-MMS2 ubiquitin-conjugating enzyme E2 complex
Organism: Mus musculus
Complex Portal accession: CPX-604
Also called: BLU-UBE2V2 complex; BLU-MMS2 complex; BLU-UEV2 complex; UBC13-UEV2 complex; UBC13-MMS2 complex
Assembly: Heterodimer

Implicated in the non-proteolytic regulation of signaling pathways by contributing to the addition of lysine 63-linked ubiquitin chains to proteins. Transfers the thioester-bound donor ubiquitin from Ube2n onto the Ube2v2 catalytically inactive E2 variant. The heterodimer, together with the RING ubiquitin ligase Traf6, then catalyzes the formation of diubiquitin chains linked by isopeptide bonds between Lys-63 and the C-terminus of the next monomer in the chain. This type of ubiquitination does not lead to protein degradation by the proteasome but instead mediates error-free DNA repair and contributes to the survival of cells after DNA damage.

Properties: The interface involves the N-terminal extension alpha-helix and the L1 loop of Ube2v2, which packs against the exposed face created by beta-strands 2-4, and loops L1 and L4 of Ube2n. Although Ube2v2 is structurally similar to Ube2n it has no catalytic activity but provides context-specificity to the activity of Ube2n.

Gene Ontology: nucleus (GO:0005634); positive regulation of double-strand break repair (GO:2000781); UBC13-MMS2 complex (GO:0031372); ubiquitin binding (GO:0043130); positive regulation of protein K63-linked ubiquitination (GO:1902523); transferase activity, transferring amino-acyl groups (GO:0016755); ubiquitin conjugating enzyme activity (GO:0061631)

Components:
- Ube2n (Ubiquitin-conjugating enzyme E2 N, UniProt P61089), 1 copy
- Ube2v2 (Ubiquitin-conjugating enzyme E2 variant 2, UniProt Q9D2M8), 1 copy

Evidence: biological system reconstruction evidence based on orthology evidence used in manual assertion (ECO:0005544)
References: PMID 10089880, PMID 11473255, PMID 16129784